# C1b-C1y:O2b+*+*-*+C1y+C1z:C2b-C1y; C1b-C2x:*-*:C1b+C2c-C1x+C2y; C2b-C1x:*-*:C1b+C2c-C1x+C1z; C2b-C1y:*-C1y:C1b+C2c-C1x+C1z; C2b-C1y:*-C1z:C1b+C2c-C1y+C2y; C2c-C1z:*-C1y:C1a+C1a+C2b-C1a+C1a+C1x; C2c-C1z:*-C1y:C1a+C1b+C2b-C1a+C1x+C1y
KEGG reaction class RC03262 (atom-type changes at the reaction centre, the different atoms and the matched atoms)

[Substrate-product pairs]
  trans,trans-Farnesyl diphosphate / alpha-Longipinene

[Reactions]
  trans,trans-Farnesyl diphosphate <=> alpha-Longipinene + Diphosphate (R10726)
